Reaction: a (3R)-3-hydroxy-8-methylnonanoyl-[acp] = a (2E)-8-methylnon-2-enoyl-[acp] + H2O
Mass and charge balanced.
Compounds:
- a (3R)-3-hydroxy-8-methylnonanoyl-[acp] (MNXM1133876; metacycM:3-Hydroxy-8-Methylnonanoyl-ACPs), C24H43N3O10PS*2, charge -1, SMILES [*]N[C@@H](COP(=O)([O-])OCC(C)(C)[C@@H](O)C(=O)NCCC(=O)NCCSC(=O)C[C@H](O)CCCCC(C)C)C([*])=O
- a (2E)-8-methylnon-2-enoyl-[acp] (MNXM1133931; metacycM:8-Methyl-Non-2-enoyl-ACPs), C24H41N3O9PS*2, charge -1, SMILES [*]N[C@@H](COP(=O)([O-])OCC(C)(C)[C@@H](O)C(=O)NCCC(=O)NCCSC(=O)/C=C/CCCCC(C)C)C([*])=O
- H2O (WATER; mnx:WATER), H2O, charge 0, SMILES [H]O[H]

The same reaction in each source database:
- MetaCyc: a (3R)-3-hydroxy-8-methylnonanoyl-[acp] => a (2E)-8-methylnon-2-enoyl-[acp] + H2O

Names: 3-hydroxyacyl-[acyl-carrier-protein] dehydratase
EC numbers: 4.2.1.59 (3-hydroxyacyl-[acyl-carrier-protein] dehydratase)
Source identifiers: MetaCyc RXN-21687
MetaNetX MNXR193333
